enabled by AFR1 Scer
GO-CAM causal activity model. Organism: Saccharomyces cerevisiae S288C.

Other statements:
- AFR1 (located in peroxisome) [PMID 36164978]

Gene products: AFR1